# The Coronavirus Orf6 (CV-Orf6) Family (TC 8.B.42)

Transporter Classification Database family. Class 8: Accessory Factors Involved in Transport; subclass 8.B: Ribosomally synthesized protein/peptide toxins/agonists that target channels and carriers. 3 transport systems.

8.B.42.1.1  ORF6 protein of 62 aas and 1 TMS.
Example: ORF6 of bat coronavirus BM48-31
Protein: YP_003858588.1 - ORF6 protein - Bat coronavirus BM48-31/BGR/2008 - 1 TMS

8.B.42.1.2  Orf6 of 61 aas and 1 TMS
Example: Orf6 of severe acute respiratory syndrome coronavirus 2
Protein: YP_009724394.1 - ORF6 protein - Severe acute respiratory syndrome coronavirus 2 - 1 TMS

8.B.42.1.3  Uncharacterized protein of 30 aas and 1 TMS.
Example: UP of Bat SARS-like coronavirus YNLF_31C
Protein: AKZ19080.1 - hypothetical protein 6 - Bat SARS-like coronavirus YNLF_31C